MNXR194533: reaction in the MetaNetX namespace

Reaction: lumisterol 3 (MNXM19109) = hnu (MNXM517) + previtamin D3 (MNXM727723)
Not balanced or not checked.
Compounds:
- lumisterol 3 (MNXM19109; chebi:166836), C27H44O, charge 0, SMILES CC(C)CCC[C@@H](C)[C@H]1CC[C@H]2C3=CC=C4C[C@@H](O)CC[C@@]4(C)[C@@H]3CC[C@]12C
- hnu (MNXM517; chebi:30212)
- previtamin D3 (MNXM727723; chebi:8403), C27H44O, charge 0, SMILES CC1=C(/C=C\C2=CCC[C@]3(C)[C@@H]([C@H](C)CCCC(C)C)CC[C@@H]23)C[C@@H](O)CC1

The same reaction in each source database:
- Rhea 65984: previtamin D3 + hnu = lumisterol 3
